# ribosomal protein S19
Type: peptide

Targets:
- C5a1 receptor [C5AR1] (agonist, full agonist; human; PMID 11107061)
- C5a2 receptor [C5AR2] (agonist; human; PMID 11107061)